A human signalling or metabolic network element (an asterisk marks a variant)

[Definition]
SpvC -| ERK

[Steps]
(1) SpvC (ospF) inhibits ERK (MAPK1, MAPK3).

[Perturbants]
K13450 (SpvC)  ospF; phosphothreonine lyase

[Genes]
MAPK1; mitogen-activated protein kinase 1 (GeneID 5594)
MAPK3; mitogen-activated protein kinase 3 (GeneID 5595)

This network is Salmonella SpvC to ERK signaling pathway.
KEGG network element N01121, Homo sapiens
Type: Pathogen

[Network maps]
Salmonella (nt06181)

[Pathways]
Salmonella infection (hsa05132)

[Diseases]
Salmonellosis (H00113)

[References]
Haneda T et al. Salmonella type III effector SpvC, a phosphothreonine lyase, contributes to reduction in inflammatory response during intestinal phase of infection. Cell Microbiol 14:485-99 (2012) doi:10.1111/j.1462-5822.2011.01733.x
Mazurkiewicz P et al. SpvC is a Salmonella effector with phosphothreonine lyase activity on host mitogen-activated protein kinases. Mol Microbiol 67:1371-83 (2008) doi:10.1111/j.1365-2958.2008.06134.x
